EC 6.3.2.56: staphyloferrin B synthase

Reaction catalysed:
- 2-[(L-alanin-3-ylcarbamoyl)methyl]-3-(2-aminoethylcarbamoyl)-2-hydroxypropanoate + 2-oxoglutarate + ATP = staphyloferrin B + AMP + diphosphate + H(+)
Comments:
- Requires Mg(2+).
- The enzyme, characterized from the bacterium Staphylococcus aureus, catalyzes the last step in the biosynthesis of the siderophore staphyloferrin B.
- It belongs to a class of siderophore synthases known as type B nonribosomal peptide synthase-independent synthases (NIS).
- Type B NIS enzymes recognize the delta-acid group of 2-oxoglutarate.
- The enzyme forms a 2-oxoglutarate adenylate intermediate prior to ligation.
Class: Ligases (EC 6.-.-.-) > Forming carbon-nitrogen bonds (EC 6.3.-.-) > Acid--amino-acid ligases (peptide synthases) (EC 6.3.2.-)
Rhea reactions: 2-[(L-alanin-3-ylcarbamoyl)methyl]-3-(2-aminoethylcarbamoyl)-2-hydroxypropanoate + 2-oxoglutarate + ATP = staphyloferrin B + AMP + diphosphate + H(+) (RHEA:59132)
Pathways recorded on its proteins:
- Siderophore biosynthesis (1)

Swiss-Prot proteins (1 in 1 organisms):
- Staphylococcus aureus (strain NCTC 8325 / PS 47): sbnC (Q2G1N1)
